D-ribose degradation in Escherichia coli (strain ATCC 8739 / DSM 1576 / NBRC 3972 / NCIMB 8545 / WDCM 00012 / Crooks)

Class: Carbohydrate metabolism

Sub-pathway: D-ribose 5-phosphate from beta-D-ribopyranose
Step 1 of 2: D-ribose pyranase, gene rbsD (EcolC_4246), UniProt B1IWZ0, EC 5.4.99.62
  beta-D-ribopyranose = beta-D-ribofuranose [RHEA:25432]
  Location: Cytoplasm
  Evidence for the pathway: by sequence model
